MNXR101945: N-Formyl-L-glutamate amidohydrolase

Reaction: N-formyl-L-glutamate (MNXM1287) + H2O (WATER) = formate (MNXM39) + L-glutamate (MNXM741173)
Mass and charge balanced.
Compounds:
- N-formyl-L-glutamate (MNXM1287; chebi:17684), C6H7NO5, charge -2, SMILES O=CN[C@@H](CCC(=O)[O-])C(=O)[O-]
- H2O (WATER; mnx:WATER), H2O, charge 0, SMILES [H]O[H]
- formate (MNXM39; chebi:15740), CHO2, charge -1, SMILES [H]C(=O)[O-]
- L-glutamate (MNXM741173; chebi:29985), C5H8NO4, charge -1, SMILES [NH3+][C@@H](CCC(=O)[O-])C(=O)[O-]
EC numbers: 3.5.1.68 (N-formylglutamate deformylase)

The same reaction in each source database:
- BiGG NFORGLUAH (N-Formyl-L-glutamate amidohydrolase): Formate + L-Glutamate + 2 H+ = H2O H2O + N-Formyl-L-glutamate
- BiGG NFORGLUAH2 (N Formyl L glutamate amidohydrolase): Formate + L-Glutamate = H2O H2O + N-Formyl-L-glutamate
- KEGG R00525 (N-formyl-L-glutamate amidohydrolase): N-Formyl-L-glutamate + H2O <=> Formate + L-Glutamate
- MetaCyc N-FORMYLGLUTAMATE-DEFORMYLASE-RXN: N-formyl-L-glutamate + H2O => L-glutamate + formate
- Rhea 12476: N-formyl-L-glutamate + H2O = formate + L-glutamate
- ModelSEED rxn00375 (N-Formyl-L-glutamate amidohydrolase; R00525): H2O + N-Formyl-L-glutamate = L-Glutamate + Formate
- ModelSEED rxn20235 (beta-citryl-L-glutamate hydrolase; N-FORMYLGLUTAMATE-DEFORMYLASE-RXN.c; N-formyl-L-glutamate amidohydrolase; N-formylglutamate deformylase; N-formylglutamate hydrolase; beta-citryl-L-glutamate amidase; beta-citryl-L-glutamate amidohydrolase; beta-citryl-L-glutamate-hydrolyzing enzyme; beta-citrylglutamate amidase; formylglutamate deformylase): H2O + N-formyl-L-glutamate = L-Glutamate + Formate
- VMH NFORGLUAH: Water + N-Formyl-L-glutamate => L-glutamate + Formate
